Pathway: lactose degradation
Organism: Streptococcus pneumoniae (strain ATCC 700669 / Spain 23F-1)

Class: Carbohydrate metabolism

Sub-pathway: D-galactose 6-phosphate and beta-D-glucose from lactose 6-phosphate
Step 1 of 1: 6-phospho-beta-galactosidase, gene lacG (SPN23F10850), UniProt B8ZQ59, EC 3.2.1.85
  a 6-phospho-beta-D-galactoside + H2O = D-galactose 6-phosphate + an alcohol [RHEA:24568]
  Evidence for the pathway: by sequence model
